pentachlorophenol degradation

Source: MetaCyc pathway diagram

Identifier: PCPDEG-PWY

Processes:
1. O2 + NADPH + pentachlorophenol + H+ => H2O + 2,3,5,6-tetrachloro-1,4-benzoquinone + chloride + NADP+
   catalysed by: PcpB
2. 2,3,5,6-tetrachloro-1,4-benzoquinone + NADH => 2,3,5,6-tetrachlorohydroquinone + H+ + NAD+
3. 2,3,5,6-tetrachlorohydroquinone + glutathione + H+ => 2,3,5-trichloro-6-(glutathion-S-yl)-hydroquinone + chloride
4. glutathione + 2,3,5-trichloro-6-(glutathion-S-yl)-hydroquinone => H+ + 2,3,6-trichlorohydroquinone + GSSG
   catalysed by: PcpF
5. glutathione + 2,3,6-trichlorohydroquinone => chloride + 2,6-dichloro-3-(glutathion-S-yl)-hydroquinone
6. glutathione + 2,6-dichloro-3-(glutathion-S-yl)-hydroquinone => 2,6-dichlorohydroquinone + H+ + GSSG
   catalysed by: PcpF
7. O2 + H2O + 2,6-dichlorohydroquinone <=> 2 H+ + chloride + 2-chloromaleylacetate
   catalysed by: PcpA [outer membrane-bounded periplasmic space]
8. NAD(P)H + H+ + 2-chloromaleylacetate => NAD(P)+ + 5-chloro-3-oxoadipate
   catalysed by: LinF; maleylacetate reductase 1; TcbF; MacA; ClcE; TcpD; PcpE
9. 5-chloro-3-oxoadipate => 2-maleylacetate + chloride + H+
10. H+ + NAD(P)H + 2-maleylacetate => NAD(P)+ + 3-oxoadipate
   catalysed by: TftE; MacA; PcpE; ClcE; PnpE; maleylacetate reductase; TcpD; LinF; maleylacetate reductase 1; TcbF
